A compound

Properties:
- Formula: C27H30O16
- Exact mass: 610.1534
- Mol weight: 610.52

Reactions:
- Isoquercitrin + UDP-L-rhamnose <=> this compound + UDP (R04900, EC 2.4.1.159)
- this compound + UDP-D-xylose <=> Quercetin 3-(2G-xylosylrutinoside) + UDP (R06811, EC 2.4.2.35)
- this compound + H2O <=> Isoquercitrin + beta-L-Rhamnose (R13063, EC 3.2.1.40)

Pathways:
- Flavone and flavonol biosynthesis (map00944)
- Degradation of flavonoids (map00946)
- Metabolic pathways (map01100)
- Biosynthesis of secondary metabolites (map01110)

Classification:
- Lipids > PK  Polyketides > PK12 Flavonoids > PK1211 Flavones and Flavonols
- Phytochemical compounds > Flavonoids > Flavonoids > Flavonols
- Glycosides > O-glycosides > Flavonoid glycosides > Flavones and flavonols
- Dietary phytochemicals [br08012.html] > Flavonoids

This compound is Rutin.
KEGG compound C05625
Also called: 3-[[6-O-(6-Deoxy-alpha-L-mannopyranosyl)-beta-D-glucopyranosyl]oxy]-2-(3,4-dihydroxyphenyl)-5,7-dihydroxy-4H-1-benzopyran-4-one; Quercetin 3-rutinoside; Rutoside; Phytomelin

Comment:
- Same as: D08499

Cross-references:
- CAS: 153-18-4
- PubChem: 7941
- LIPIDMAPS: LMPK12112098
- KNApSAcK: C00005413
- PDB-CCD: RUT[PDBj]
- NIKKAJI: J818D
